SBML model, repository ICB-DCM/solverstudy: tang1

Organism: Homo sapiens


Species
- AggP1: initial 0
- AggP2: initial 0
- AggP3: initial 0
- AggP4: initial 0
- AggP5: initial 0
- AggP_Proteasome: initial 0
- AggPolyQ1: initial 0
- AggPolyQ2: initial 0
- AggPolyQ3: initial 0
- AggPolyQ4: initial 0
- AggPolyQ5: initial 0
- MisP: initial 0
- MisP_Proteasome: initial 0
- NatP: initial 19500
- PIdeath: initial 0
- PolyQ: initial 1000; UniProt P42858 HTT
- PolyQ_Proteasome: initial 0
- Proteasome: initial 1000; GO:0000502
- ROS: initial 10
- SeqAggP: initial 0
- Sink: initial 1; fixed
- Source: initial 1; fixed
- mRFPu: initial 300
- mRFPu_Proteasome: initial 0
- p38: initial 100
- p38_P: initial 0
- p38death: initial 0

Reactions
1. AggP_ProteasomeSequestering: SeqAggP + AggP_Proteasome => 2 SeqAggP
   rate = kseqAggPProt * AggP_Proteasome * SeqAggP * kalive
2. MisPInclusionGrowth: SeqAggP + MisP => 2 SeqAggP
   rate = kseqMisP * MisP * SeqAggP * kalive
3. MisP_Aggregation1: 2 MisP => AggP1
   rate = kaggMisP * MisP * (MisP - 1) * 0.5 * kalive
4. MisP_Aggregation2: AggP1 + MisP => AggP2
   rate = kagg2MisP * MisP * AggP1 * kalive
5. MisP_Aggregation3: AggP2 + MisP => AggP3
   rate = kagg2MisP * MisP * AggP2 * kalive
6. MisP_Aggregation4: AggP3 + MisP => AggP4
   rate = kagg2MisP * MisP * AggP3 * kalive
7. MisP_Aggregation5: AggP4 + MisP => AggP5
   rate = kagg2MisP * MisP * AggP4 * kalive
8. MisP_Degradation: MisP_Proteasome => Proteasome
   rate = kdegMisP * MisP_Proteasome * kalive * kproteff
9. MisP_Disaggregation1: AggP1 => 2 MisP
   rate = kdisaggMisP1 * AggP1 * kalive
10. MisP_Disaggregation2: AggP2 => AggP1 + MisP
   rate = kdisaggMisP2 * AggP2 * kalive
11. MisP_Disaggregation3: AggP3 => AggP2 + MisP
   rate = kdisaggMisP3 * AggP3 * kalive
12. MisP_Disaggregation4: AggP4 => AggP3 + MisP
   rate = kdisaggMisP4 * AggP4 * kalive
13. MisP_Disaggregation5: AggP5 => AggP4 + MisP
   rate = kdisaggMisP5 * AggP5 * kalive
14. MisP_InclusionFormation: AggP5 + MisP => 7 SeqAggP
   rate = kagg2MisP * MisP * AggP5 * kalive
15. MisP_ProteasomeBinding: Proteasome + MisP => MisP_Proteasome
   rate = kbinMisPProt * MisP * Proteasome * kalive
16. MisP_ProteasomeRelease: MisP_Proteasome => Proteasome + MisP
   rate = krelMisPProt * MisP_Proteasome * kalive
17. MisP_ProteasomeSequestering: SeqAggP + MisP_Proteasome => 2 SeqAggP
   rate = kseqMisPProt * MisP_Proteasome * SeqAggP * kalive
18. Misfolding: ROS + NatP => ROS + MisP
   rate = kmisfold * NatP * ROS * kalive
19. P38DeathPathway: p38_P => p38death + p38_P
   rate = kp38death * p38_P * kalive * kp38act
20. PIDeathPathway: AggP_Proteasome => PIdeath + AggP_Proteasome
   rate = kPIdeath * AggP_Proteasome * kalive
21. PolyQAggregation1: ROS + 2 PolyQ => ROS + AggPolyQ1
   rate = kaggPolyQ * PolyQ * (PolyQ - 1) * 0.5 * ROS^2 / (10^2 + ROS^2) * kalive
22. PolyQAggregation2: ROS + AggPolyQ1 + PolyQ => ROS + AggPolyQ2
   rate = kaggPolyQ * PolyQ * AggPolyQ1 * ROS^2 / (10^2 + ROS^2) * kalive
23. PolyQAggregation3: ROS + AggPolyQ2 + PolyQ => ROS + AggPolyQ3
   rate = kaggPolyQ * PolyQ * AggPolyQ2 * ROS^2 / (10^2 + ROS^2) * kalive
24. PolyQAggregation4: ROS + AggPolyQ3 + PolyQ => ROS + AggPolyQ4
   rate = kaggPolyQ * PolyQ * AggPolyQ3 * ROS^2 / (10^2 + ROS^2) * kalive
25. PolyQAggregation5: ROS + AggPolyQ4 + PolyQ => ROS + AggPolyQ5
   rate = kaggPolyQ * PolyQ * AggPolyQ4 * ROS^2 / (10^2 + ROS^2) * kalive
26. PolyQDegradation: PolyQ_Proteasome => Proteasome
   rate = kdegPolyQ * PolyQ_Proteasome * kalive * kproteff
27. PolyQDisaggregation1: AggPolyQ1 => 2 PolyQ
   rate = kdisaggPolyQ1 * AggPolyQ1 * kalive
28. PolyQDisaggregation2: AggPolyQ2 => AggPolyQ1 + PolyQ
   rate = kdisaggPolyQ2 * AggPolyQ2 * kalive
29. PolyQDisaggregation3: AggPolyQ3 => AggPolyQ2 + PolyQ
   rate = kdisaggPolyQ3 * AggPolyQ3 * kalive
30. PolyQDisaggregation4: AggPolyQ4 => AggPolyQ3 + PolyQ
   rate = kdisaggPolyQ4 * AggPolyQ4 * kalive
31. PolyQDisaggregation5: AggPolyQ5 => AggPolyQ4 + PolyQ
   rate = kdisaggPolyQ5 * AggPolyQ5 * kalive
32. PolyQInclusionFormation: AggPolyQ5 + PolyQ => 7 SeqAggP
   rate = kaggPolyQ * PolyQ * AggPolyQ5 * kalive
33. PolyQInclusionGrowth: SeqAggP + PolyQ => 2 SeqAggP
   rate = kseqPolyQ * PolyQ * SeqAggP * kalive
34. PolyQ_ProteasomeSequestering: SeqAggP + PolyQ_Proteasome => 2 SeqAggP
   rate = kseqPolyQProt * PolyQ_Proteasome * SeqAggP * kalive
35. ProteasomeInhibition1: Proteasome + AggPolyQ1 => AggP_Proteasome
   rate = kinhprot * AggPolyQ1 * Proteasome * kalive
36. ProteasomeInhibition2: Proteasome + AggPolyQ2 => AggP_Proteasome
   rate = kinhprot * AggPolyQ2 * Proteasome * kalive
37. ProteasomeInhibition3: Proteasome + AggPolyQ3 => AggP_Proteasome
   rate = kinhprot * AggPolyQ3 * Proteasome * kalive
38. ProteasomeInhibition4: Proteasome + AggPolyQ4 => AggP_Proteasome
   rate = kinhprot * AggPolyQ4 * Proteasome * kalive
39. ProteasomeInhibition5: Proteasome + AggPolyQ5 => AggP_Proteasome
   rate = kinhprot * AggPolyQ5 * Proteasome * kalive
40. ProteasomeInhibitionAggP1: Proteasome + AggP1 => AggP_Proteasome
   rate = kinhprot * AggP1 * Proteasome * kalive
41. ProteasomeInhibitionAggP2: Proteasome + AggP2 => AggP_Proteasome
   rate = kinhprot * AggP2 * Proteasome * kalive
42. ProteasomeInhibitionAggP3: Proteasome + AggP3 => AggP_Proteasome
   rate = kinhprot * AggP3 * Proteasome * kalive
43. ProteasomeInhibitionAggP4: Proteasome + AggP4 => AggP_Proteasome
   rate = kinhprot * AggP4 * Proteasome * kalive
44. ProteasomeInhibitionAggP5: Proteasome + AggP5 => AggP_Proteasome
   rate = kinhprot * AggP5 * Proteasome * kalive
45. ProteinSynthesis: Source => NatP
   rate = ksynNatP * Source * kalive
46. ROSgenerationAggPProteasome: AggP_Proteasome => ROS + AggP_Proteasome
   rate = kgenROSAggP * AggP_Proteasome * kalive
47. ROSgenerationBasal: Source => ROS
   rate = kgenROS * Source * kalive
48. ROSgenerationSeqAggP: SeqAggP => ROS + SeqAggP
   rate = kgenROSSeqAggP * SeqAggP * kalive
49. ROSgenerationSmallAggP1: AggP1 => ROS + AggP1
   rate = kgenROSAggP * AggP1 * kalive
50. ROSgenerationSmallAggP2: AggP2 => ROS + AggP2
   rate = kgenROSAggP * AggP2 * kalive
51. ROSgenerationSmallAggP3: AggP3 => ROS + AggP3
   rate = kgenROSAggP * AggP3 * kalive
52. ROSgenerationSmallAggP4: AggP4 => ROS + AggP4
   rate = kgenROSAggP * AggP4 * kalive
53. ROSgenerationSmallAggP5: AggP5 => ROS + AggP5
   rate = kgenROSAggP * AggP5 * kalive
54. ROSgenerationSmallAggPolyQ1: AggPolyQ1 => ROS + AggPolyQ1
   rate = kgenROSAggP * AggPolyQ1 * kalive
55. ROSgenerationSmallAggPolyQ2: AggPolyQ2 => ROS + AggPolyQ2
   rate = kgenROSAggP * AggPolyQ2 * kalive
56. ROSgenerationSmallAggPolyQ3: AggPolyQ3 => ROS + AggPolyQ3
   rate = kgenROSAggP * AggPolyQ3 * kalive
57. ROSgenerationSmallAggPolyQ4: AggPolyQ4 => ROS + AggPolyQ4
   rate = kgenROSAggP * AggPolyQ4 * kalive
58. ROSgenerationSmallAggPolyQ5: AggPolyQ5 => ROS + AggPolyQ5
   rate = kgenROSAggP * AggPolyQ5 * kalive
59. ROSremoval: ROS => Sink
   rate = kremROS * ROS * kalive
60. Refolding: MisP => NatP
   rate = krefold * MisP * kalive
61. mRFPuDegradation: mRFPu_Proteasome => Proteasome
   rate = kdegmRFPu * mRFPu_Proteasome * kalive * kproteff
62. mRFPuProteasomeBinding: Proteasome + mRFPu => mRFPu_Proteasome
   rate = kbinmRFPu * mRFPu * Proteasome * kalive
63. mRFPuProteasomeRelease: mRFPu_Proteasome => Proteasome + mRFPu
   rate = krelmRFPu * mRFPu_Proteasome * kalive
64. mRFPuProteasomeSequestering: SeqAggP + mRFPu_Proteasome => 2 SeqAggP
   rate = kseqmRFPuProt * mRFPu_Proteasome * SeqAggP * kalive
65. mRFPuSequestering: SeqAggP + mRFPu => 2 SeqAggP
   rate = kseqmRFPu * mRFPu * SeqAggP * kalive
66. mRFPuSynthesis: Source => mRFPu
   rate = ksynmRFPu * Source * kalive
67. p38_P_ROS_Generation: p38_P => ROS + p38_P
   rate = kgenROSp38 * p38_P * kp38act * kalive
68. p38activation: p38 + ROS => p38_P + ROS
   rate = kactp38 * ROS * p38 * kalive
69. p38inactivation: p38_P => p38
   rate = kinactp38 * p38_P * kalive
70. polyQSynthesis: Source => PolyQ
   rate = ksynPolyQ * Source * kalive
71. polyqProteasomeBinding: Proteasome + PolyQ => PolyQ_Proteasome
   rate = kbinPolyQ * PolyQ * Proteasome * kalive
72. polyqProteasomeRelease: PolyQ_Proteasome => Proteasome + PolyQ
   rate = krelPolyQ * PolyQ_Proteasome * kalive

Rules and equations
- oligomers = AggPolyQ1 + AggPolyQ2 + AggPolyQ3 + AggPolyQ4 + AggPolyQ5

Parameters
kPIdeath = 2.5e-08; kactp38 = 5e-06; kagg2MisP = 1e-10; kaggMisP = 1e-11; kaggPolyQ = 5e-08; kalive = 1; kbinMisPProt = 5e-08; kbinPolyQ = 5e-08; kbinmRFPu = 5e-07; kdegMisP = 0.01; kdegPolyQ = 0.0025; kdegmRFPu = 0.005
kdisaggMisP1 = 5e-07; kdisaggMisP2 = 4e-07; kdisaggMisP3 = 3e-07; kdisaggMisP4 = 2e-07; kdisaggMisP5 = 1e-07; kdisaggPolyQ1 = 5e-07; kdisaggPolyQ2 = 4e-07; kdisaggPolyQ3 = 3e-07; kdisaggPolyQ4 = 2e-07; kdisaggPolyQ5 = 1e-07; kgenROS = 0.0017; kgenROSAggP = 5e-06
kgenROSSeqAggP = 1e-07; kgenROSp38 = 0.0007; kinactp38 = 0.002; kinhprot = 5e-09; kmisfold = 2e-06; kp38act = 1; kp38death = 9e-08; kproteff = 1; krefold = 8e-05; krelMisPProt = 1e-08; krelPolyQ = 1e-09; krelmRFPu = 1e-08
kremROS = 0.0002; kseqAggPProt = 5e-07; kseqMisP = 1e-09; kseqMisPProt = 5e-07; kseqPolyQ = 8e-07; kseqPolyQProt = 5e-07; kseqmRFPu = 1e-10; kseqmRFPuProt = 5e-07; ksynNatP = 2.4; ksynPolyQ = 0.007; ksynmRFPu = 0.138

Events
- PIcellDeath: when PIdeath > 0, set kalive = 0
- p38cellDeath: when p38death > 0, set kalive = 0